Enzyme: Transferred to 1.5.1.33
EC 1.1.1.253
Class: Oxidoreductases > Acting on the CH-OH group of donors > With NAD+ or NADP+ as acceptor

Comment
Transferred entry: pteridine reductase. Now EC 1.5.1.33, pteridine reductase

History
EC 1.1.1.253 created 1999, deleted 2003
